Spry4: innate immunity interactions
Curated in InnateDB. Organism: Mus musculus.

- GRB2 interacts with Spry4 (physical association). anti bait coimmunoprecipitation, epithelial cell, embryonic kidney cell line, PMID 16339969
- SOS1 interacts with Spry4 (physical association). anti bait coimmunoprecipitation, epithelial cell, embryonic kidney cell line, PMID 16339969
- SPRY2 interacts with Spry4 (physical association). anti tag coimmunoprecipitation, epithelial cell, embryonic kidney cell line, PMID 16339969
- SPRY3 interacts with Spry4 (physical association). anti tag coimmunoprecipitation, epithelial cell, embryonic kidney cell line, PMID 16339969
- Sos1 interacts with Spry4 (physical association). anti bait coimmunoprecipitation, fibroblast, embryonic fibroblast cell line, PMID 16339969; affinity chromatography technology, PMID 16339969
- Spry1 interacts with Spry4 (physical association). anti tag coimmunoprecipitation, epithelial cell, embryonic kidney cell line, PMID 16339969; anti bait coimmunoprecipitation, fibroblast, embryonic fibroblast cell line, PMID 16339969; affinity chromatography technology, PMID 16339969
- Spry4 interacts with Grb2 (physical association). anti bait coimmunoprecipitation, fibroblast, embryonic fibroblast cell line, PMID 16339969; affinity chromatography technology, PMID 16339969
- Spry4 interacts with Spry2 (physical association). anti bait coimmunoprecipitation, fibroblast, embryonic fibroblast cell line, PMID 16339969; affinity chromatography technology, PMID 16339969
- Spry4 physically associates with Spry4 (physical association; Spry4 as self, Spry4 as self). anti tag coimmunoprecipitation, epithelial cell, embryonic kidney cell line, PMID 16339969; affinity chromatography technology, PMID 16339969